MNXR204225: reaction in the MetaNetX namespace

Reaction: 300 alpha-maltotriose (MNXM1104527) = Amylopectin (MNXM733405) + 299 H2O (WATER)
Not balanced or not checked.
Compounds:
- alpha-maltotriose (MNXM1104527; chebi:27931), C18H32O16, charge 0, SMILES OC[C@H]1O[C@H](O[C@H]2[C@H](O)[C@@H](O)[C@@H](O[C@H]3[C@H](O)[C@@H](O)[C@@H](O)O[C@@H]3CO)O[C@@H]2CO)[C@H](O)[C@@H](O)[C@@H]1O
- Amylopectin (MNXM733405; sabiorkM:5041), C30H52O26, charge 0, SMILES OC[C@H]1O[C@H](O[C@H]2[C@H](O)[C@@H](O)[C@@H](OC[C@H]3O[C@H](O[C@H]4[C@H](O)[C@@H](O)[C@@H](O)O[C@@H]4CO)[C@H](O)[C@@H](O)[C@@H]3O[C@H]3O[C@H](CO)[C@@H](O)[C@H](O)[C@H]3O)O[C@@H]2CO)[C@H](O)[C@@H](O)[C@@H]1O
- H2O (WATER; mnx:WATER), H2O, charge 0, SMILES [H]O[H]

The same reaction in each source database:
- VMH AMYLOPECTe: 299 Water + Amylopectin, 900 repeat units => 300 maltotriose
- VMH AMYLOPECTepp: 299 Water + Amylopectin, 900 repeat units => 300 maltotriose
